CCAT2 (Homo sapiens): relations recorded in Comparative Toxicogenomics Database

CCAT2 is affected by aflatoxin B1 [PMID 30157460]; benzo[e]pyrene [PMID 30157460]; methapyrilene [PMID 30157460].